Lysine Metabolism in Pseudomonas putida
Subsystem of Taffi2014 - Extension of metabolic reconstruction of Pseudomonas putida KT2440 with aerobic pathway of PCBs degradation (BioModels MODEL1407250000), a genome-scale metabolic model of Pseudomonas putida. It holds 21 reactions and 24 genes.

reaction | equation | compartment | EC | gene rule | PMID
LYStex: L-lysine transport via diffusion (extracellular to periplasm) | L-Lysine [extracellular] <=> L-Lysine [periplasm] | several | - | PP_1206 | 15150230, 16237033, 17259313
LYSabcpp: L-lysine transport via ABC system (periplasm) | ATP [cytoplasm] + H2O [cytoplasm] + L-Lysine [periplasm] => ADP [cytoplasm] + H+ [cytoplasm] + L-Lysine [cytoplasm] + Phosphate [cytoplasm] | several | 3.6.3.21 | (PP_4484 and PP_4483 and PP_4485 and PP_4486) or (PP_3594 and PP_3593 and PP_3596 and PP_3597) or (PP_0281 and PP_0282 and PP_0283 and PP_0280) | 15150230, 16237033, 17259313
LYSDC: lysine decarboxylase | H+ + L-Lysine => 1,5-Diaminopentane + CO2 | cytoplasm | 4.1.1.18 | - | 16237033
LYSMO: lysine oxygenase | L-Lysine + O2 => 5-Aminopentanamide + CO2 + H2O + H+ | cytoplasm | 1.13.12.2 | PP_0383 | 15150230, 16237033, 17259313
APENTAMAH: 5-aminopentanamide amidohydrolase | 5-Aminopentanamide + H2O => 5-Aminopentanoate + Ammonia | cytoplasm | 3.5.1.30 | PP_0382 | 15150230, 16237033, 17259313
APTNAT: 5-aminopentanoate:2-oxoglutarate aminotransferase | 5-Aminopentanoate + 2-Oxoglutarate <=> L-Glutamate + 5-Oxopentanoate | cytoplasm | 2.6.1.48 | PP_0214 | 15150230, 16237033, 17259313
AATA: 2-aminoadipate transaminase | 2-Oxoadipate + L-Glutamate <=> L-2-Aminoadipate + 2-Oxoglutarate | cytoplasm | 2.6.1.39 | - | 15150230, 16237033, 17259313
DLYSOXGAT: D-Lysine:2-oxoglutarate aminotransferase | 2-Oxoglutarate + D-Lysine <=> 6-Amino-2-oxohexanoate + D-Glutamate | cytoplasm | - | PP_3590 | 17259313
AOXHEXCYCL: 6-Amino-2-oxohexanoate cyclation | 6-Amino-2-oxohexanoate <=> delta1-Piperideine-2-carboxylate + H2O | cytoplasm | - | - | -
1PPDCRc: L-Pipecolate:NADP+ 2-oxidoreductase | delta1-Piperideine-2-carboxylate + H+ + Nicotinamide adenine dinucleotide phosphate - reduced => L-Pipecolate + Nicotinamide adenine dinucleotide phosphate | cytoplasm | 1.5.1.21 | PP_3591 | 17259313, 15561717
LPCOXc: L-Pipecolate:oxygen 1,6-oxidoreductase | L-Pipecolate + O2 => Hydrogen peroxide + H+ + 2,3,4,5-Tetrahydropyridine-2-carboxylate | cytoplasm | 1.5.3.7 | PP_5257 | 15150230, 16237033, 17259313
AADSACYCL: 2-Aminoadipate 6-semialdehyde | H2O + H+ + 2,3,4,5-Tetrahydropyridine-2-carboxylate <=> L-2-Aminoadipate 6-semialdehyde | cytoplasm | 1.2.1.31, 1.4.1.18 | - | -
AASAD3: L-aminoadipate-semialdehyde dehydrogenase (NADH) | L-2-Aminoadipate 6-semialdehyde + H2O + Nicotinamide adenine dinucleotide => L-2-Aminoadipate + 2 H+ + Nicotinamide adenine dinucleotide - reduced | cytoplasm | 1.2.1.31 | PP_5258 | 15150230, 16237033, 17259313
DLYSPYRAT: D-Lysine:pyruvate aminotransferase | D-Lysine + Pyruvate <=> 6-Amino-2-oxohexanoate + D-Alanine | cytoplasm | - | PP_3590 | 17259313
OXPTNDH: glutarate-semialdehyde:NAD+ oxidoreductase | H2O + Nicotinamide adenine dinucleotide + 5-Oxopentanoate <=> Glutarate + 2 H+ + Nicotinamide adenine dinucleotide - reduced | cytoplasm | 1.2.1.20 | PP_0213 | 15150230, 16237033, 17259313
GLCOAS: glutaryl-CoA synthetase | ATP + Coenzyme A + Glutarate => ADP + Glutaryl-CoA + Phosphate | cytoplasm | 6.2.1.6 | - | 15150230, 16237033, 17259313
GLUTCOADHc: glutaryl-CoA dehydrogenase (citosol) | Flavin adenine dinucleotide oxidized + Glutaryl-CoA + H+ => Crotonoyl-CoA + CO2 + Flavin adenine dinucleotide reduced | cytoplasm | 1.3.99.7 | PP_0158 | 15150230, 16237033, 17259313
LYSRC: lysine racemase | L-Lysine <=> D-Lysine | cytoplasm | 5.1.1.5, 5.1.1.9 | - | 15150230, 821924, 16237033, 17259313
ORNabcpp: ornithine transport via ABC system (periplasm) | ATP [cytoplasm] + H2O [cytoplasm] + Ornithine [periplasm] => ADP [cytoplasm] + H+ [cytoplasm] + Ornithine [cytoplasm] + Phosphate [cytoplasm] | several | 3.6.3.21 | PP_4484 and PP_4483 and PP_4485 and PP_4486 | 15150230, 16237033, 17259313
OXOADLR: 2-Oxoadipate:lipoamde 2-oxidoreductase(decarboxylating and acceptor-succinylating) | 2-Oxoadipate + H+ + Lipoamide => S-Glutaryldihydrolipoamide + CO2 | cytoplasm | 1.2.4.2 | PP_4188 | 12534463
GLCOASYNT: Glutaryl-CoA:dihydrolipoamide S-succinyltransferase | S-Glutaryldihydrolipoamide + Coenzyme A => Dihydrolipoamide + Glutaryl-CoA | cytoplasm | 2.3.1.61, 1.3.1.61 | PP_4189 | 12534463

Genes: PP_3591, PP_5258, PP_0382, PP_0214, PP_3590, PP_4189, PP_0158, PP_5257, PP_0383, PP_4484, PP_4483, PP_4485, PP_4486, PP_3594, PP_3593, PP_3596, PP_3597, PP_0281, PP_0282, PP_0283, PP_0280, PP_1206, PP_4188, PP_0213